# Tec family
Class: enzyme

Members:
- BMX non-receptor tyrosine kinase: BMX (BMX non-receptor tyrosine kinase)
- Bruton tyrosine kinase: BTK (Bruton tyrosine kinase)
- IL2 inducible T cell kinase: ITK (IL2 inducible T cell kinase)
- tec protein tyrosine kinase: TEC (tec protein tyrosine kinase)
- TXK tyrosine kinase: TXK (TXK tyrosine kinase)